kindlin 3
KEGG ortholog K17084
Symbol: FERMT3, KIND3

Pathways:
* Integrin signaling (map04518)
* Platelet activation (map04611)

Diseases:
* Leukocyte adhesion deficiency (H00099)

Functional classification:
* KEGG Orthology (KO) > Brite Hierarchies > Protein families: signaling and cellular processes > Exosome
* Exosome > Exosomal proteins > Exosomal proteins of haemopoietic cells  (B-cell, T-cell, DC-cell, reticulocyte, and mast cell)

Genes in model organisms:
* Homo sapiens (human): FERMT3
* Mus musculus (house mouse): Fermt3
* Rattus norvegicus (rat): Fermt3
* Danio rerio (zebrafish): fermt3a, fermt3b

References:
* Svensson L et al. Leukocyte adhesion deficiency-III is caused by mutations in KINDLIN3 affecting integrin activation. Nat Med 15:306-12 (2009) doi:10.1038/nm.1931
